MND1
Organism: Homo sapiens
Identifier: Q9BWT6
Protein name: Meiotic nuclear division protein 1 homolog

Regulation collected from pathway and interaction resources:
1. MYC (Myc proto-oncogene protein) activates MND1 [SPIKE; PMID 17093053]
2. AR (Androgen receptor) regulates transcription of MND1 [HTRIdb; PMID 20610535]
3. FOXP3 (Forkhead box protein P3) regulates transcription of MND1 [HTRIdb; PMID 20554955]
4. Binding partners, no direction known: PSMC3IP [HINT, IntAct; PMID 16407260, 26496610, 33961781, 35271311]

Intercellular roles and location: intracellular